Pathway figure: Involvement of phosphatidylserine receptors in the skeletal muscle regeneration: therapeutic implications
Paper: Involvement of phosphatidylserine receptors in the skeletal muscle regeneration: therapeutic implications. Zsuzsa Szondy, et al. J Cachexia Sarcopenia Muscle. 2022 Aug;13(4):1961-1973. PMC9397555, F2
Automatic matches of the figure's words to Homo sapiens gene names (unchecked): SCARF1, MFGE8, CD36, SRC, GAS6, AXL, RHOA
Automatic matches of the figure's words to Mus musculus gene names (unchecked): Scarf1, Ps, Mfge8, Rhog, Cd36, Src, Gas6, Axl, Rhoa

Caption: Collaboration between various phagocytosis receptors in the uptake of apoptotic cells. In the initiation of engulfment, increasing the amount of the GTP‐bound Rac1 plays the central role. This is achieved by either enhancing the GDP/GTP exchange on Rac1 catalysed by the Dock180/ELMO complex, the guanine nucleotide exchange factor (GEF) for Rac1, or by attenuating the GTPase activity of Rac1 (which would hydrolyse GTP back to GDP) achieved by the GULP pathway. GULP inhibits very likely the GTPase activating protein (GAP) of Rac1. Some of the phagocytic receptors promote the assembly of the Dock180 and ELMO proteins to generate the functional GEF complex, while others interact with GULP. Sequentially, GTP loading of RhoA and dynamin needs also to be enhanced as they contribute to later phases of efferocytosis. To promote Rac1 activation, integrins trigger simultaneously three distinct signalling pathways involving activation of focal adhesion (FAK), src (SRC), and phosphoinositide‐3 (not shown on the figure) kinases, respectively, leading to the assembly of Dock180/ELMO complex. FAK and SRC do so by activating both the UNC‐73/RhoG and the p130CAS/CrkII pathways via tyrosine phosphorylating the proteins participating in them. Sequential enrichment of phosphoinositides generated by the phosphoinositide‐3 kinases in the inner leaflet of the plasma membrane will then guide the recruitment of the assembled Dock180/ELMO to the phagocytic cup via the phosphoinositide recognizing domains of both proteins. CD36, TG2, and Tim4 act as coreceptors for the integrin receptors, while the TAM kinases Mer and Axl act via enhancing the integrin‐mediated signalling pathways. Simultaneously, following PS binding a trimeric complex is also formed that includes BAI1, ELMO, and DOCK180 that further promotes Rac1 activation (GTP loading). To enhance the effectiveness of all the aforementioned receptors, both CD300f and CD300b act as activators of phosphoinositide‐3‐kinase pathway. Many other phagocytic receptors, on the other hand, contribute to increasing the amount of GTP‐loaded Rac1 via the GULP adaptor protein pathway. These include CD91, SCARF1, stabilin‐2, MEGF10, and SR‐B1. Interestingly, while the bridging molecule C1q links PS only to those phagocytic receptors that are coupled to GULP, the bridging molecules MFG‐E8, protein S (ProtS), Gas6, and thrombospondin (TSP) activate receptors that promote the Dock180/ELMO assembly. GULP, in addition, is also associated with dynamin activation, while spliced Grp56 functions very likely coupled to the Gα12,13/RhoA signalling pathways. The signalling pathways induced by LOX‐1 and RAGE in the context of efferocytosis have not been investigated yet.
